Reaction: hydrogencarbonate (MNXM1094693) [side 1] + leukotriene E4 (MNXM162503) [side 2] + glutathione (MNXM490899) [side 1] = hydrogencarbonate (MNXM1094693) [side 2] + leukotriene E4 (MNXM162503) [side 1] + glutathione (MNXM490899) [side 2]
Mass and charge balanced. Transport between compartments.
Compounds:
- hydrogencarbonate (MNXM1094693; chebi:17544), CHO3, charge -1, SMILES [H]OC(=O)[O-]
- leukotriene E4 (MNXM162503; chebi:57462), C23H36NO5S, charge -1, SMILES CCCCC/C=C\C/C=C\C=C\C=C\[C@@H](SC[C@H]([NH3+])C(=O)[O-])[C@@H](O)CCCC(=O)[O-]
- glutathione (MNXM490899; chebi:57925), C10H16N3O6S, charge -1, SMILES [NH3+][C@@H](CCC(=O)N[C@@H](CS)C(=O)NCC(=O)[O-])C(=O)[O-]

The same reaction in each source database:
- BiGG: Reduced glutathione [extracellular] + Bicarbonate [extracellular] + Leukotriene E4 cytosol [cytosol] = Reduced glutathione [cytosol] + Bicarbonate [cytosol] + Leukotriene E4 cytosol [extracellular]
- VMH: Bicarbonate [cytosol] + Reduced glutathione [cytosol] + leukotriene E4(1-) [extracellular] => Bicarbonate [extracellular] + Reduced glutathione [extracellular] + leukotriene E4(1-) [cytosol]

Names: Resistance-Nodulation-Cell Division (RND)
EC numbers: 2.A.60.1.5
Source identifiers: BiGG r2201, VMH r2201
MetaNetX MNXR106098
